Pathway: putrescine degradation
Organism: Escherichia coli O17:K52:H18 (strain UMN026 / ExPEC)

Class: Amine and polyamine degradation

Sub-pathway: 4-aminobutanal from putrescine (transaminase route)
Step 1 of 1: Putrescine aminotransferase, gene patA (ECUMN_3556), UniProt B7ND61, EC 2.6.1.82, 2.6.1.29
  an alkane-alpha,omega-diamine + 2-oxoglutarate => an omega-aminoaldehyde + L-glutamate [RHEA:18217]
  putrescine + 2-oxoglutarate => 1-pyrroline + L-glutamate + H2O [RHEA:12268]
  cadaverine + 2-oxoglutarate => 5-aminopentanal + L-glutamate [RHEA:61624]
  Cofactors: pyridoxal 5'-phosphate
  Function: Catalyzes the aminotransferase reaction from putrescine to 2-oxoglutarate, leading to glutamate and 4-aminobutanal, which spontaneously cyclizes to form 1-pyrroline. This is the first step in one of two pathways for putrescine degradation, where putrescine is converted into 4-aminobutanoate (gamma-aminobutyrate or GABA) via 4-aminobutanal. Also functions as a cadaverine transaminase in a a L-lysine degradation pathway to succinate that proceeds via cadaverine, glutarate and L-2-hydroxyglutarate.
  Evidence for the pathway: by sequence model

Sub-pathway: 4-aminobutanoate from 4-aminobutanal
Step 1 of 1: Gamma-aminobutyraldehyde dehydrogenase, gene patD (ECUMN_1692), UniProt B7N4K1, EC 1.2.1.19, 1.2.1.-
  4-aminobutanal + NAD(+) + H2O => 4-aminobutanoate + NADH + 2 H(+) [RHEA:19105]
  5-aminopentanal + NAD(+) + H2O => 5-aminopentanoate + NADH + 2 H(+) [RHEA:61632]
  Function: Catalyzes the oxidation 4-aminobutanal (gamma-aminobutyraldehyde) to 4-aminobutanoate (gamma-aminobutyrate or GABA). This is the second step in one of two pathways for putrescine degradation, where putrescine is converted into 4-aminobutanoate via 4-aminobutanal. Also functions as a 5-aminopentanal dehydrogenase in a a L-lysine degradation pathway to succinate that proceeds via cadaverine, glutarate and L-2-hydroxyglutarate.
  Evidence for the pathway: by sequence model
